Pathway of AD enriched in target DEGs of DEmiRNAs of AD
Genome-Wide Profiling of miRNA and mRNA Expression in Alzheimer’s Disease. Wan-Sheng Chang, et al. Med Sci Monit. 2017;23:2721-2731. PMC5467707, F4

Pathway of AD enriched in target DEGs of DEmiRNAs of AD. The red rectangles represent the elements regulated by target DEGs of DEmiRNAs enriched in AD.

Automatic matches of the figure's words to Homo sapiens gene names (unchecked): APP, RTN3, RTN4, NCSTN, IDE, LPL, APOE, BAD, CASP9, CASP3, FADD, BID, APAF1, SNCA, CASP12, TNF, GSK3B, CASP7
